Pathway figure: SP participate in the PMR signaling pathway of D
Paper: Post-Mating Responses in Insects Induced by Seminal Fluid Proteins and Octopamine. Guang-Xiang Guan, et al. Biology (Basel). 2023 Oct;12(10):1283. PMC10604773, F1
Candidate Homo sapiens genes, from OCR of the figure and alias matching: KRT16, PCSK1, ENPP1, PKD1, TPD52, SPR, TACR1, SAG, DMBT1, RNF7

Caption: SP participate in the PMR signaling pathway of D. melanogaster. SP sex peptide, AG accessory gland, FRT female reproductive tract, SR seminal receptacle, SPR sex peptide receptor, SEG subesophageal ganglion, SPSN sex peptide sensory neuron, SAG sex peptide abdominal ganglion, 20E 20-hydroxyecdysone, JH juvenile hormone, CA corpora allata, ETH ecdysis triggering hormone. The symbol “?” represents an unclear pathway, the dashed line represents pathway inhibition.
